Transcription factor: IKZF1 (IKAROS family zinc finger 1)
Species: Homo sapiens
Database: OmniPath curated transcription factor targets

Targets, with the resources that list them (2):
- FGFR4 (fibroblast growth factor receptor 4): CollecTRI, DoRothEA, ExTRI, NTNU.Curated, TRRUST; PMID 11981041, 12169442, 12937159
- IKZF3 (IKAROS family zinc finger 3): ARACNe-GTEx, CollecTRI, DoRothEA, ExTRI, HTRI, HTRIdb, NTNU.Curated; PMID 17383641
